L-arginine biosynthesis in Clostridium tetani (strain Massachusetts / E88)

Class: Amino-acid biosynthesis

Regulator: Arginine repressor, gene argR (CTC_01572), UniProt Q894H3
  Location: Cytoplasm
  Function: Regulates arginine biosynthesis genes.

Sub-pathway: L-arginine from L-ornithine and carbamoyl phosphate
Step 2 of 3: Argininosuccinate synthase, gene argG (CTC_00561), UniProt P59602, EC 6.3.4.5
  L-citrulline + L-aspartate + ATP = 2-(N(omega)-L-arginino)succinate + AMP + diphosphate + H(+) [RHEA:10932]
  Location: Cytoplasm
  Evidence for the pathway: by sequence model
Step 3 of 3: Argininosuccinate lyase, gene argH (CTC_00562), UniProt P59616, EC 4.3.2.1
  2-(N(omega)-L-arginino)succinate = fumarate + L-arginine [RHEA:24020]
  Location: Cytoplasm
  Evidence for the pathway: by sequence model
